MNXR160229: Phosphatidate phosphatase (22:6(4Z,7Z,10Z,13Z,16Z,19Z)/22:6(4Z,7Z,10Z,13Z,16Z,19Z))

Reaction: 1,2-Diacyl-sn-glycerol(22:6(4Z,7Z,10Z,13Z,16Z,19Z)/22:6(4Z,7Z,10Z,13Z,16Z,19Z)) (MNXM1091575) + phosphate (MNXM9) = 1-4,7,10,13,16,19-docosahexaenoyl-2-4,7,10,13,16,19-docosahexaenoyl-sn-glycerol-3-phosphate (MNXM1093582) + H2O (WATER)
Not balanced or not checked.

The same reaction in each source database:
- BiGG PAPA_DHA_DHA_c (Phosphatidate phosphatase (22:6(4Z,7Z,10Z,13Z,16Z,19Z)/22:6(4Z,7Z,10Z,13Z,16Z,19Z))): Phosphate + 1,2-Diacyl-sn-glycerol(22:6(4Z,7Z,10Z,13Z,16Z,19Z)/22:6(4Z,7Z,10Z,13Z,16Z,19Z)) = H2O H2O + 1-4,7,10,13,16,19-docosahexaenoyl-2-4,7,10,13,16,19-docosahexaenoyl-sn-glycerol-3-phosphate
